MNXR152070: UDPglucose:5,7,3',4'-tetrahydroxyflavone 7-O-beta-D-glucosyltransferase

Reaction: luteolin (MNXM1086) + UDP-alpha-D-glucose (MNXM1364019) = UDP (MNXM1102128) + H(+) (MNXM1) + luteolin 7-O-beta-D-glucoside (MNXM733766)
Mass and charge balanced.
EC numbers: 2.4.1.81 (flavone 7-O-beta-glucosyltransferase)

The same reaction in each source database:
- KEGG R03588 (UDPglucose:5,7,3',4'-tetrahydroxyflavone 7-O-beta-D-glucosyltransferase): UDP-glucose + Luteolin <=> UDP + Luteolin 7-O-beta-D-glucoside
- MetaCyc FLAVONE-7-O-BETA-GLUCOSYLTRANSFERASE-RXN: UDP-alpha-D-glucose + luteolin => luteolin 7-O-beta-D-glucoside + UDP
- Rhea 19577: luteolin + UDP-alpha-D-glucose = luteolin 7-O-beta-D-glucoside + UDP + H(+)
- ModelSEED rxn02562 (UDPglucose:5,7,3',4'-tetrahydroxyflavone 7-O-beta-D-glucosyltransferase; 7-O-beta-D-glucosyltransferase; R03588; UDP-glucose-apigenin beta-glucosyltransferase; UDP-glucose-luteolin beta-D-glucosyltransferase; UDP-glucose:5,7,3',4'-tetrahydroxyflavone 7-O-beta-D-glucosyltransferase; UDP-glucosyltransferase (ambiguous); UDPglucose:5,7,3',4'-tetrahydroxyflavone; flavone 7-O-beta-glucosyltransferase; uridine diphosphoglucose-apigenin 7-O-glucosyltransferase; uridine diphosphoglucose-luteolin glucosyltransferase): UDP-glucose + H+ + Luteolin = UDP + Luteolin 7-O-glucoside
- ModelSEED rxn19706 (flavone 7-O-beta-glucosyltransferase; FLAVONE-7-O-BETA-GLUCOSYLTRANSFERASE-RXN.c; UDP-glucose-apigenin beta-glucosyltransferase; UDP-glucose-luteolin beta-D-glucosyltransferase; UDP-glucose:5,7,3',4'-tetrahydroxyflavone 7-O-beta-D-glucosyltransferase; UDP-glucosyltransferase (ambiguous); uridine diphosphoglucose-apigenin 7-O-glucosyltransferase; uridine diphosphoglucose-luteolin glucosyltransferase): H+ + Luteolin + UDP-GLUCOSE = UDP + Luteolin 7-O-glucoside
